MNXR201222: reaction in the MetaNetX namespace

Reaction: gamma-L-glutamyl-L-glutamyl-[protein] (MNXM1091095) + ATP (MNXM3) + L-glutamate (MNXM741173) = L-glutamyl-gamma-L-glutamyl-L-glutamyl-[protein] (MNXM1563289) + ADP (MNXM40333) + phosphate (MNXM9)
Not balanced or not checked.
Compounds:
- gamma-L-glutamyl-L-glutamyl-[protein] (MNXM1091095; rheaG:15517)
- ATP (MNXM3; chebi:30616), C10H12N5O13P3, charge -4, SMILES NC1=NC=NC2=C1N=CN2[C@@H]1O[C@H](COP(=O)([O-])OP(=O)([O-])OP(=O)([O-])[O-])[C@@H](O)[C@H]1O
- L-glutamate (MNXM741173; chebi:29985), C5H8NO4, charge -1, SMILES [NH3+][C@@H](CCC(=O)[O-])C(=O)[O-]
- L-glutamyl-gamma-L-glutamyl-L-glutamyl-[protein] (MNXM1563289; rheaG:17638)
- ADP (MNXM40333; chebi:456216), C10H12N5O10P2, charge -3, SMILES NC1=NC=NC2=C1N=CN2[C@@H]1O[C@H](COP(=O)([O-])OP(=O)([O-])[O-])[C@@H](O)[C@H]1O
- phosphate (MNXM9; chebi:43474), HO4P, charge -2, SMILES [H]OP(=O)([O-])[O-]

The same reaction in each source database:
- Rhea 69188: gamma-L-glutamyl-L-glutamyl-[protein] + L-glutamate + ATP = L-glutamyl-gamma-L-glutamyl-L-glutamyl-[protein] + ADP + phosphate + H(+)
